Chlorophyll biosynthesis in Marchantia paleacea (Liverwort)

Class: Porphyrin-containing compound metabolism

Member: Protochlorophyllide reductase, chloroplastic, gene PORA, UniProt O80333, EC 1.3.1.33
  chlorophyllide a + NADP(+) = protochlorophyllide a + NADPH + H(+) [RHEA:11132]
  Location: Plastid, chloroplast
  Function: Phototransformation of protochlorophyllide (Pchlide) to chlorophyllide (Chlide).
